generic wax esters (cpd16668) in ModelSEED biochemistry

formula C7H11N2O5, charge -1, mass 203.0

Formed in:
- generic acyl-coa for wax esters + generic acyl alcohol for wax esters <=> CoA + generic wax esters (rxn12359)
Consumed in:
- H2O + generic wax esters <=> generic acyl alcohol for wax esters + generic fatty acid chain coming from wax ester degradation (rxn12357)
- generic wax esters <=> 0.5013 generic wax esters (mass) (rxn12358)